Relations of Homo sapiens AVPR2 in Comparative Toxicogenomics Database, through Pathway Commons
Pathway Commons computed the links between genes from records about chemicals. Many just mean that two genes share a chemical or a treatment in the cited papers.

AVPR2 catalyses a step that precedes the step catalysed by CGA [PMID 20683494, 23071612, 33638691]; CGB3 [PMID 19541795, 20683494, 33638691]; CGB5 [PMID 19541795, 20683494, 33638691]; CGB8 [PMID 19541795, 20683494, 33638691]; LHB [PMID 20683494, 23071612, 33638691].
AVPR2 changes the state of ARRB2 [PMID 20683494, 25191754, 33638691]; CARM1 [PMID 20360387, 20683494, 33638691]; DISC1 [PMID 16293762, 20683494, 33638691]; ESR1 [PMID 20360387, 20683494, 33638691]; GLP1R [PMID 20683494, 25191754, 33638691]; GRK2 [PMID 20683494, 25191754, 33638691]; HRH2 [PMID 20683494, 33638691]; INHBA [PMID 20074812, 20683494, 33638691]; PDE4B [PMID 16293762, 20683494, 33638691]; PRL [PMID 20074812, 20683494, 33638691]; PTK2 [PMID 12826277, 20683494, 33638691]; RAP1B [PMID 20683494, 21693435, 33638691]; TFF1 [PMID 20360387, 20683494, 33638691].
AVPR2 controls production of 3',5'-cyclic AMP [PMID 20683494, 33638691].
AVPR2 is affected by Resveratrol [PMID 23557933]; acetamides; aristolochic acid A [PMID 33212167]; atrazine [PMID 22378314]; benzo[a]pyrene [PMID 27901495]; bisphenol A [PMID 31601247]; butanal [PMID 26079696]; cisplatin [PMID 27594783]; desmopressin; endocannabinoid [PMID 30102254]; fulvestrant [PMID 31601247]; geneticin [PMID 12414899, 14998935]; sodium arsenite [PMID 29301061]; valproic acid [PMID 29154799].
AVPR2 is in a complex with AVP.